Enzyme class EC 4.3.2.-: Lyases > Carbon-nitrogen lyases > Lyases acting on amides, amidines, etc

Members:

- EC 4.3.2.1: argininosuccinate lyase. 2-(N(omega)-L-arginino)succinate = fumarate + L-arginine
- EC 4.3.2.2: adenylosuccinate lyase. (1) N(6)-(1,2-dicarboxyethyl)-AMP = fumarate + AMP. (2) (2S)-2-[5-amino-1-(5-phospho-beta-D-ribosyl)imidazole-4-carboxamido]succinate = 5-amino-1-(5-phospho-beta-D-ribosyl)imidazole-4-carboxamide + fumarate
- EC 4.3.2.3: ureidoglycolate lyase. (S)-ureidoglycolate = urea + glyoxylate
- EC 4.3.2.4: purine imidazole-ring cyclase. DNA 4,6-diamino-5-formamidopyrimidine = DNA adenine + H2O
- EC 4.3.2.5: peptidylamidoglycolate lyase. a [peptide]-C-terminal (2S)-2-hydroxyglycine = a [peptide]-C-terminal amide + glyoxylate
- EC 4.3.2.6: gamma-L-glutamyl-butirosin B gamma-glutamyl cyclotransferase. gamma-L-glutamyl-butirosin B = butirosin B + 5-oxo-L-proline
- EC 4.3.2.7: glutathione-specific gamma-glutamylcyclotransferase. glutathione = L-cysteinylglycine + 5-oxo-L-proline
- EC 4.3.2.8: gamma-glutamylamine cyclotransferase. epsilon-(gamma-L-glutamyl)-L-lysine = 5-oxo-L-proline + L-lysine
- EC 4.3.2.9: gamma-glutamylcyclotransferase. an alpha-(gamma-L-glutamyl)-L-amino acid = 5-oxo-L-proline + an L-alpha-amino acid
- EC 4.3.2.10: imidazole glycerol-phosphate synthase. 5-[(5-phospho-1-deoxy-D-ribulos-1-ylimino)methylamino]-1-(5-phospho-beta-D-ribosyl)imidazole-4-carboxamide + L-glutamine = D-erythro-1-(imidazol-4-yl)glycerol 3-phosphate + 5-amino-1-(5-phospho-beta-D-ribosyl)imidazole-4-carboxamide + L-glutamate + H(+)
- EC 4.3.2.11: (3R)-3-[(carboxylmethyl)amino]fatty acid synthase. a (3R)-3-[(carboxymethyl)amino]fatty acid + holo-[ACP] + H(+) = a (2E)-enoyl-[ACP] + glycine + H2O
